GTP-binding protein era homolog (gene ERAL1, UniProt O75616, HMDBP08380, locus 17q11.2); also called CEGA, Conserved ERA-like GTPase, ERA-W, hERA

Organism: Homo sapiens
Location: Cytoplasmic
General function: Involved in RNA binding
Domains: MMR_HSR1 (PF01926)

Associated metabolites
Guanosine triphosphate

Gene Ontology
Component: cell part; intracellular
Function: nucleotide binding; gtp binding; guanyl ribonucleotide binding; guanyl nucleotide binding; rna binding; purine nucleotide binding; nucleic acid binding; binding

References
PMID 14702039, PMID 15489334, PMID 14759258, PMID 10945472